# C8x-C8y:*-O1a:C8x+C8y-C8x+C8y; C8y-C8y:N1a+*-*+O1a:C8x+C8x-C8x+C8y
KEGG reaction class RC01316 (atom-type changes at the reaction centre, the different atoms and the matched atoms)

[Substrate-product pairs]
  Catechol / Aniline
  3,4-Dihydroxybenzoate / 4-Aminobenzoate
  4-Chlorocatechol / 4-Chloroaniline
  4-Aminobenzenesulfonate / 4-Sulfocatechol

[Reactions]
  4-Aminobenzenesulfonate + Oxygen + 2 H+ <=> 4-Sulfocatechol + Ammonia (R05279)
  3,4-Dihydroxybenzoate + Ammonia <=> 4-Aminobenzoate + Oxygen + 2 H+ (R05280)
  Aniline + Oxygen <=> Catechol + Ammonia (R07700)
  4-Chloroaniline + Oxygen + 2 H+ <=> 4-Chlorocatechol + Ammonia (R07793)

[Pathways]
  Chlorocyclohexane and chlorobenzene degradation (rn00361)
  Aminobenzoate degradation (rn00627)
  Microbial metabolism in diverse environments (rn01120)
